MNXR169319: iodide peroxidase

Reaction: 2 [thyroglobulin]-3,5-diiodo-L-tyrosine (MNXM1090450) + H2O2 (MNXM732620) = [thyroglobulin]-L-thyroxine (MNXM1090451) + [thyroglobulin]-dehydroalanine (MNXM1090452) + 2 H2O (WATER)
Not balanced or not checked.
Compounds:
- [thyroglobulin]-3,5-diiodo-L-tyrosine (MNXM1090450; rheaG:12276)
- H2O2 (MNXM732620; chebi:16240), H2O2, charge 0, SMILES [H]OO[H]
- [thyroglobulin]-L-thyroxine (MNXM1090451; rheaG:12277)
- [thyroglobulin]-dehydroalanine (MNXM1090452; rheaG:12278)
- H2O (WATER; mnx:WATER), H2O, charge 0, SMILES [H]O[H]
EC numbers: 1.11.1.8 (iodide peroxidase)

The same reaction in each source database:
- Rhea 48964: 2 [thyroglobulin]-3,5-diiodo-L-tyrosine + H2O2 = [thyroglobulin]-L-thyroxine + [thyroglobulin]-dehydroalanine + 2 H2O
